MNXR169354: reaction in the MetaNetX namespace

Reaction: N-acetyl-alpha-D-galactosamine + a neolactoside IV(2)-alpha-Fuc-nLc4Cer(d18:0) = a neolactoside IV(3)-alpha-GalNAc,IV(2)-alpha-Fuc-nLc4Cer(d18:0) + H2O
Not balanced or not checked.
Compounds:
- N-acetyl-alpha-D-galactosamine (MNXM1105934; chebi:40356), C8H15NO6, charge 0, SMILES CC(=O)N[C@@H]1[C@@H](O)[C@@H](O)[C@@H](CO)O[C@@H]1O
- a neolactoside IV(2)-alpha-Fuc-nLc4Cer(d18:0) (MNXM162652; chebi:91119), C51H91N2O27*, charge 0, SMILES [*]C(=O)N[C@@H](CO[C@@H]1O[C@H](CO)[C@@H](O[C@@H]2O[C@H](CO)[C@H](O)[C@H](O[C@@H]3O[C@H](CO)[C@@H](O[C@@H]4O[C@H](CO)[C@H](O)[C@H](O)[C@H]4O[C@@H]4O[C@@H](C)[C@@H](O)[C@@H](O)[C@@H]4O)[C@H](O)[C@H]3NC(C)=O)[C@H]2O)[C@H](O)[C@H]1O)[C@H](O)CCCCCCCCCCCCCCC
- a neolactoside IV(3)-alpha-GalNAc,IV(2)-alpha-Fuc-nLc4Cer(d18:0) (MNXM163465; chebi:91118), C59H104N3O32*, charge 0, SMILES [*]C(=O)N[C@@H](CO[C@@H]1O[C@H](CO)[C@@H](O[C@@H]2O[C@H](CO)[C@H](O)[C@H](O[C@@H]3O[C@H](CO)[C@@H](O[C@@H]4O[C@H](CO)[C@H](O)[C@H](O[C@H]5O[C@H](CO)[C@H](O)[C@H](O)[C@H]5NC(C)=O)[C@H]4O[C@@H]4O[C@@H](C)[C@@H](O)[C@@H](O)[C@@H]4O)[C@H](O)[C@H]3NC(C)=O)[C@H]2O)[C@H](O)[C@H]1O)[C@H](O)CCCCCCCCCCCCCCC
- H2O (WATER; mnx:WATER), H2O, charge 0, SMILES [H]O[H]

The same reaction in each source database:
- Rhea 49304: a neolactoside IV(3)-alpha-GalNAc,IV(2)-alpha-Fuc-nLc4Cer(d18:0) + H2O = a neolactoside IV(2)-alpha-Fuc-nLc4Cer(d18:0) + N-acetyl-alpha-D-galactosamine
